Ortholog: putative hydrolase of the HAD superfamily
KEGG ortholog K07025

Functional classification
KEGG Orthology (KO) > Not Included in Pathway or Brite > Poorly characterized > General function prediction only

Genes in model organisms
Arabidopsis thaliana (thale cress): AT2G32150, AT5G02230, AT5G59480, AT5G59490
Oryza sativa japonica (Japanese rice): 4332401, 4333827, 4344018
Mycobacterium tuberculosis H37Rv: Rv3376

Cross-references
COG: COG1011
